Reaction: NADH + 2-Oxo acid = 2-oxoaldehyde + NAD(+) + H2O
Not balanced or not checked.
Compounds:
- NADH (MNXM10; chebi:57945), C21H27N7O14P2, charge -2, SMILES NC(=O)C1=CN([C@@H]2O[C@H](COP(=O)([O-])OP(=O)([O-])OC[C@H]3O[C@@H](N4C=NC5=C4N=CN=C5N)[C@H](O)[C@@H]3O)[C@@H](O)[C@H]2O)C=CC1
- 2-Oxo acid (MNXM730326; seedM:cpd11625), C2O3*, charge -1, SMILES [*]C(=O)C(=O)[O-]
- 2-oxoaldehyde (MNXM2605; chebi:27659), C2HO2*, charge 0, SMILES [*]C(=O)C=O
- NAD(+) (MNXM8; chebi:57540), C21H26N7O14P2, charge -1, SMILES NC(=O)C1=CC=C[N+]([C@@H]2O[C@H](COP(=O)([O-])OP(=O)([O-])OC[C@H]3O[C@@H](N4C=NC5=C4N=CN=C5N)[C@H](O)[C@@H]3O)[C@@H](O)[C@H]2O)=C1
- H2O (WATER; mnx:WATER), H2O, charge 0, SMILES [H]O[H]

The same reaction in each source database:
- ModelSEED: H2O + NAD + 2-Oxoaldehyde = NADH + 2 H+ + 2-Oxo acid

Names: 2-Oxoaldehyde:NAD+ 2-oxidoreductase; R01337; 2-oxoaldehyde dehydrogenase (NAD(+))
EC numbers: 1.2.1.23 (2-oxoaldehyde dehydrogenase (NAD(+)))
Source identifiers: ModelSEED rxn05975
MetaNetX MNXR147246
